adipokinetic hormone
KEGG ortholog K28252
Symbol: AKH

[Genes in model organisms]
Drosophila melanogaster (fruit fly): Akh
